Caffeine Synthesis and Its Mechanism and Application by Microbial Degradation, A Review
Caffeine Synthesis and Its Mechanism and Application by Microbial Degradation, A Review. Zhipeng Lin, et al. Foods. 2023 Jul;12(14):2721. PMC10380055, F2

The known degradation pathway of caffeine in microorganisms. The pathway of N-demethylation in Pseudomonas CBB1 is shown as I. The pathway of C-8 Oxidative in Pseudomonas CBB1 is shown as II. The pathway of caffeine in fungi is shown as III. Solid arrows represent major pathways. Dashed arrows represent secondary pathways.
